Organism: Herpetosiphon aurantiacus (strain ATCC 23779 / DSM 785 / 114-95)

Sub-pathway: L-methionine from S-methyl-5-thio-alpha-D-ribose 1-phosphate
Step 1 of 6: Methylthioribose-1-phosphate isomerase, gene mtnA (Haur_2349), UniProt A9AYL1, EC 5.3.1.23
  5-(methylsulfanyl)-alpha-D-ribose 1-phosphate = 5-(methylsulfanyl)-D-ribulose 1-phosphate [RHEA:19989]
  Function: Catalyzes the interconversion of methylthioribose-1-phosphate (MTR-1-P) into methylthioribulose-1-phosphate (MTRu-1-P).
  Evidence for the pathway: by sequence model

Pathway: L-methionine biosynthesis via salvage pathway (amino-acid biosynthesis) in Herpetosiphon aurantiacus (strain ATCC 23779 / DSM 785 / 114-95).
